# DnaJ homolog subfamily C member 14
KEGG ortholog K09534
Symbol: DNAJC14

[Functional classification]
  KEGG Orthology (KO) > Brite Hierarchies > Protein families: genetic information processing > Chaperones and folding catalysts
  Chaperones and folding catalysts > Heat shock proteins > HSP40 / DNAJ

[Genes in model organisms]
  Homo sapiens (human): DNAJC14
  Mus musculus (house mouse): Dnajc14
  Drosophila melanogaster (fruit fly): CG14650
  Caenorhabditis elegans (nematode): dnj-5
  Arabidopsis thaliana (thale cress): AT1G16680, AT1G79030, AT5G49580
  Rattus norvegicus (rat): Dnajc14
  Danio rerio (zebrafish): dnajc14
  Oryza sativa japonica (Japanese rice): 4334682, 4352775

[References]
  Bermak JC et al. Regulation of transport of the dopamine D1 receptor by a new membrane-associated ER protein. Nat Cell Biol 3:492-8 (2001) PMID:11331877
